MNXR205318: reaction in the MetaNetX namespace

Reaction: 24(R),25(R)-varanoyl-CoA + 4 H(+) = 25(R)Tetrahca Coenzyme A
Mass and charge balanced.

The same reaction in each source database:
- VMH HMR_1760: 25(R)Tetrahca Coenzyme A => 3alpha,7alpha,12alpha,24-Tetrahydroxy-5beta-cholestanoyl-CoA
